A KEGG ortholog group

Pathways
- MicroRNAs in cancer (map05206)

Functional classification
- KEGG Orthology (KO) > Brite Hierarchies > RNA family > Non-coding RNAs
- Non-coding RNAs > Other eukaryotic RNA > Micro RNA

This ortholog is microRNA 602.
KEGG ortholog K17379
Symbol: MIR602

Genes in model organisms
- Homo sapiens (human): MIR602

References
- Yang L et al. MicroRNA-602 regulating tumor suppressive gene RASSF1A is overexpressed in hepatitis B virus-infected liver and hepatocellular carcinoma. Cancer Biol Ther 9:803-8 (2010) PMID:20364114
